Clec10a: innate immunity interactions
Curated in InnateDB. Organism: Mus musculus.

- Clec10a interacts with Siglec1 (physical association). pull down, lymph node, PMID 15364954
- Clec10a physically interacts with Siglec1 (physical interaction). pull down, lymph node, PMID 15364954